Pathway figure: Integrating Clinical Indexes into Four-Diagnostic Information Contributes to the Traditional Chinese Medicine (TCM) Syndrome Diagnosis of Chronic Hepatitis B
Paper: Integrating Clinical Indexes into Four-Diagnostic Information Contributes to the Traditional Chinese Medicine (TCM) Syndrome Diagnosis of Chronic Hepatitis B. Hong Kang, et al. Sci Rep. 2015;5:9395. PMC4369723, F5
Text mining of the figure suggests these Homo sapiens genes: EGF, TGFA, GRB2, STAT3, STAT1, APOA1, SP1, EGFR

Caption: The proliferative signal of EGF is transmitted through two pathways: (1) JAK/STAT pathway and (2) Ras/MAPK pathway, ultimately causing activation of transcription factors such as c-Fos, STAT1 and STAT3, which all have important roles in proliferation and keratinization. T4 was reported to potentiate the EGF signaling through both the STAT pathway and the MAPK pathway.
